GSKIP
Organism: Homo sapiens
Identifier: Q9P0R6
Protein name: GSK3B-interacting protein

Regulation collected from pathway and interaction resources:
- Binding partners, no direction known: GSK3A [HINT, IntAct, Lit-BM-17; PMID 20368287, 33961781, 35271311, 23602568]

Intercellular roles and location: intracellular